Curated chemical-gene interactions, Comparative Toxicogenomics Database
Organism: organism not stated

Interactions in context:
- the compound inhibits the reaction [1,4-diaminocyclohexane analog results in increased expression of GLI1 mRNA] (PMID 24973920)

Compound: sonidegib (MeSH C561435)
